Kinetic measurements of one enzymatic reaction
Bacillus subtilis: ditrans,polycis-undecaprenyl-diphosphate synthase [(2E,6E)-farnesyl-diphosphate specific] (EC 2.5.1.31), uppS (O31751). Source: Kinetic studies on the prenyl chain elongation by undecaprenyl diphosphate synthase with artificial substrate homologues (PMID 2509247).
  - forward direction; inhibited by (E)-3-Methyl-3-pentenyl diphosphate; rate law Competitive inhibition; pH 8.5, 37 °C; concentration((E)-3-Methyl-3-pentenyl diphosphate) 0 to 2.5e-05 M, Ki((E)-3-Methyl-3-pentenyl diphosphate) 7.5e-05 M, concentration(Isopentenyl diphosphate) 2.5e-05 M
  - forward direction; inhibited by (E)-3-Methyl-3-pentenyl diphosphate; rate law Competitive inhibition; pH 8.5, 37 °C; concentration((E)-3-Methyl-3-pentenyl diphosphate) 0 to 0.0001 M, concentration(cis,trans,trans-Geranylgeranyl diphosphate) 2.5e-05 M, Ki((E)-3-Methyl-3-pentenyl diphosphate) 4.1e-05 M
  - forward direction; inhibited by 4-Methyl-cis,trans,trans-geranylgeranyl diphosphate; rate law Competitive inhibition; pH 8.5, 37 °C; concentration(4-Methyl-cis,trans,trans-geranylgeranyl diphosphate) 0 to 5e-05 M, Ki(4-Methyl-cis,trans,trans-geranylgeranyl diphosphate) 5.4e-06 M, concentration(Isopentenyl diphosphate) 2.5e-05 M
  - forward direction; inhibited by 4-Methyl-cis,trans,trans-geranylgeranyl diphosphate; rate law Noncompetitive inhibition; pH 8.5, 37 °C; concentration(cis,trans,trans-Geranylgeranyl diphosphate) 0.025 M, concentration(4-Methyl-cis,trans,trans-geranylgeranyl diphosphate) 0 to 5e-05 M, Ki(4-Methyl-cis,trans,trans-geranylgeranyl diphosphate) 5.8e-06 M
  - forward direction; pH 8.5, 37 °C; concentration(Isopentenyl diphosphate) 2.5e-05 M, Km(Isopentenyl diphosphate) 8.5e-06 M, concentration(cis,trans,trans-Geranylgeranyl diphosphate) 2.5e-05 M, Km(cis,trans,trans-Geranylgeranyl diphosphate) 8.9e-06 M
  - forward direction; inhibited by (all-E)-4-Methylfarnesyl diphosphate; rate law Competitive inhibition; pH 8.5, 37 °C; concentration(Isopentenyl diphosphate) 2.5e-05 M, Ki((all-E)-4-Methylfarnesyl diphosphate) 8e-06 M
Lactobacillus plantarum: ditrans,polycis-undecaprenyl-diphosphate synthase [(2E,6E)-farnesyl-diphosphate specific] (EC 2.5.1.31), uppS (Q88VJ8). Source: Substrate specificity of undecaprenyl pyrophosphate synthetase from Lactobacillus plantarum (PMID 728420).
  - forward direction; rate law Michaelis-Menten; pH 7.5, 35 °C; concentration(Isopentenyl diphosphate) 6e-05 M, Vmax 0.01403 katal l^-1, Km(cis,trans,trans-Geranylgeranyl diphosphate) 0.000134 M

Reaction: 7 Isopentenyl diphosphate + cis,trans,trans-Geranylgeranyl diphosphate <-> 7 Diphosphate + Undecaprenyl diphosphate (SABIO-RK)
MetaNetX Reaction: MNXR131106